E3 ubiquitin ligase: Tnfaip1 (TNF alpha induced protein 1)
Species: Rattus norvegicus
Database: UbiBrowser, known E3 ligase substrates
Description: E3 family: BTB_OTHER

Substrates (1):
- Rhoa (ras homolog family member A): PMID 22199232
